Ligand: CLEC4G
Organism: Homo sapiens
Protein name: C-type lectin domain family 4 member G

Receptors in cell-cell communication lists:
1. LAG3 (Lymphocyte activation gene 3 protein): listed by ConnectomeDB2025, ICELLNET (via LIANA), ICELLNET v2, LIANA consensus, NicheNet v2, connectomeDB2020; Checkpoint: Lag3; plasma membrane ligand; inferred from the human pair; PMID 24769443
2. PILRA (Paired immunoglobulin-like type 2 receptor alpha): listed by ConnectomeDB2025; PMID 24935926
3. TYROBP (TYRO protein tyrosine kinase-binding protein): listed by ConnectomeDB2025; PMID 26943817